MNXR170636: reaction in the MetaNetX namespace

Reaction: [Rab1 protein]-O-phosphocholine-L-serine + CMP = [Rab1 protein]-L-serine + CDP-choline
Not balanced or not checked.
Compounds:
- [Rab1 protein]-O-phosphocholine-L-serine (MNXM1090823; rheaG:14085)
- CMP (MNXM1103302; chebi:60377), C9H12N3O8P, charge -2, SMILES NC1=NC(=O)N([C@@H]2O[C@H](COP(=O)([O-])[O-])[C@@H](O)[C@H]2O)C=C1
- [Rab1 protein]-L-serine (MNXM1090872; rheaG:14376)
- CDP-choline (MNXM1103046; chebi:58779), C14H25N4O11P2, charge -1, SMILES C[N+](C)(C)CCOP(=O)([O-])OP(=O)([O-])OC[C@H]1O[C@@H](N2C=CC(N)=NC2=O)[C@H](O)[C@@H]1O

The same reaction in each source database:
- Rhea 56080: [Rab1 protein]-L-serine + CDP-choline = [Rab1 protein]-O-phosphocholine-L-serine + CMP + H(+)
